Curated chemical-gene interactions, Comparative Toxicogenomics Database
Organism: Alligator mississippiensis

Interactions in context:
- [the compound co-treated with Dichlorodiphenyl Dichloroethylene] inhibits the reaction [Estradiol binds to ESR1 protein] (PMID 9118873)
- [the compound co-treated with Dicofol] inhibits the reaction [Estradiol binds to ESR1 protein] (PMID 9118873)
- the compound inhibits the reaction [Estradiol binds to ESR1 protein] (PMID 9118873)

Compound: o,p'-DDT (MeSH C016340)
